Reaction: H2O + Benzyloxycarbonyl-Phe-Val-Ala <-> Benzyloxycarbonyl-Phe + Val-Ala (SABIO-RK)
MetaNetX Reaction: MNXR132410

Bacillus thermoproteolyticus: thermolysin (EC 3.4.24.27), npr (P00800). Source: Thermolysin: kinetic study with oligopeptides (PMID 4993757).
  - H2O + Benzyloxycarbonyl-Phe-Val-Ala => Val-Ala + Benzyloxycarbonyl-Phe; rate law Michaelis-Menten; pH 7, 40 °C; kcat/Km(Benzyloxycarbonyl-Phe-Val-Ala) 2.167e+05 M^-1 s^-1, kcat 169 s^-1, concentration(Benzyloxycarbonyl-Phe-Val-Ala) 0.0025 M, concentration(unknown compound) 0.0004 mg/ml, Km(Benzyloxycarbonyl-Phe-Val-Ala) 0.00078 M